Organism: Homo sapiens

Regulation collected from pathway and interaction resources:
1. CDK2 (Cyclin-dependent kinase 2) acts on [this gene product] [BioGRID, HINT, PhosphoSite, iPTMnet; PMID 10783242, 11063125, 14597612, 21088490, 25860957, 8393783, 8606778, 10336450, 10393546, 10447003, 11132966, 11160398, 11521189, 12963725, 13678583, 14691455, 15574121, 15583032, 15619620, 15695403, 15998794, 16431923, 16878158, 16962592, 17254966, 17293600, 17371838, 19631451, 21241890, 22539978, 23776205, 27166195, 28521470, 7629134, 8397206, 8397207, 8641969, 8647086, 8867812, 9053846, 9199321, 9380407, 9380698, 9464540, 9632134, 9840927, 9885575, 9886493, 20551309]
2. CDK1 (Cyclin-dependent kinase 1) acts on [this gene product] [BioGRID, HINT, HPRD, PhosphoPoint, PhosphoSite, iPTMnet, phosphoELM; PMID 19223857, 20236090, 10336450, 10362260, 11836499, 12734188, 15554878, 15574121, 16314512, 17369848, 18695677, 19107194, 20974803, 21871177, 21924351, 22539978, 23933584, 24571573, 7790358, 8397206, 8397207, 9053846, 9885575, 7499230]
3. PRKCA (Protein kinase C alpha type) acts on [this gene product] [HINT, NetworKIN; PMID 12056906, 15927069, 16314418, 17570479]
4. PARP1 (Poly [ADP-ribose] polymerase 1) activates (majority of sources) or inhibits [this gene product] [SPIKE; PMID 18250087, 18851700, 18927583]
5. EED+EZH2+RBBP4+SUZ12 complex acts on [this gene product] [SPIKE; PMID 15099518]
6. ELOC (Elongin-C) activates [this gene product] [SIGNOR, iPTMnet; PMID 20551309]
7. PRKDC (DNA-dependent protein kinase catalytic subunit) inhibits [this gene product] [SPIKE; PMID 18250087]
8. TLK1 (Serine/threonine-protein kinase tousled-like 1) acts on [this gene product] [HPRD, PhosphoPoint; PMID 10523312]
9. Signalling regulators without a cited paper, each acts on [this gene product]: CDK9 [PhosphoSite, iPTMnet]
10. FOXP3 (Forkhead box protein P3) regulates transcription of [this gene product] [HTRIdb; PMID 20554955]
11. Phosphorylation at Ser2 by CDK1 [KEA; PMID 7499230]
12. Phosphorylation at Thr4 by CDK1 [HPRD, KEA, phosphoELM; PMID 7499230]
13. Phosphorylation at Thr152 by CDK2 [PhosphoSite]
14. Phosphorylation at Ser183 by ELOC [SIGNOR; PMID 20551309]; CDK9 [PhosphoSite]
15. Binding partners, no direction known: CCNA1 [BioGRID, HINT; PMID 9860976, 8397206, 8565853]; SET [BioGRID, HINT; PMID 21940793, 30902546, 33961781]

Intercellular roles and location: intracellular

Target: H1-1
Identifier: Q02539
Protein name: Histone H1.1